Equation: 17alpha-hydroxyprogesterone + NADPH + O2 = androst-4-ene-3,17-dione + acetate + NADP(+) + H2O
Left side:
- 17alpha-hydroxyprogesterone [17α-hydroxyprogesterone]: CHEBI:17252; formula C21H30O3, charge 0; SMILES CC(=O)[C@@]1(O)CC[C@H]2[C@@H]3CCC4=CC(=O)CC[C@]4(C)[C@H]3CC[C@@]21C
- NADPH [NADPH(4−)]: CHEBI:57783; formula C21H26N7O17P3, charge -4; SMILES NC(=O)C1=CN([C@@H]2O[C@H](COP(=O)([O-])OP(=O)([O-])OC[C@H]3O[C@@H](n4cnc5c(N)ncnc54)[C@H](OP(=O)([O-])[O-])[C@@H]3O)[C@@H](O)[C@H]2O)C=CC1
- O2 [dioxygen]: CHEBI:15379; formula O2, charge 0; SMILES O=O
Right side:
- androst-4-ene-3,17-dione: CHEBI:16422; formula C19H26O2, charge 0; SMILES C[C@]12CCC(=O)C=C1CC[C@@H]1[C@@H]2CC[C@]2(C)C(=O)CC[C@@H]12
- acetate: CHEBI:30089; formula C2H3O2, charge -1; SMILES CC(=O)[O-]
- NADP(+) [NADP(3−)]: CHEBI:58349; formula C21H25N7O17P3, charge -3; SMILES NC(=O)c1ccc[n+]([C@@H]2O[C@H](COP(=O)([O-])OP(=O)([O-])OC[C@H]3O[C@@H](n4cnc5c(N)ncnc54)[C@H](OP(=O)([O-])[O-])[C@@H]3O)[C@@H](O)[C@H]2O)c1
- H2O [water]: CHEBI:15377; formula H2O, charge 0; SMILES O
Reaction SMILES (left to right): [H][C@@]12CCC3=CC(=O)CC[C@]3(C)[C@@]1([H])CC[C@@]1(C)[C@@]2([H])CC[C@]1(O)C(C)=O.NC(=O)C1=CN([C@@H]2O[C@H](COP(=O)([O-])OP(=O)([O-])OC[C@H]3O[C@@H](N4C=NC5=C4N=CN=C5N)[C@H](OP(=O)([O-])[O-])[C@@H]3O)[C@@H](O)[C@H]2O)C=CC1.O=O>>[H][C@@]12CCC3=CC(=O)CC[C@]3(C)[C@@]1([H])CC[C@]1(C)C(=O)CC[C@@]21[H].CC(=O)[O-].NC(=O)C1=CC=C[N+]([C@@H]2O[C@H](COP(=O)([O-])OP(=O)([O-])OC[C@H]3O[C@@H](N4C=NC5=C4N=CN=C5N)[C@H](OP(=O)([O-])[O-])[C@@H]3O)[C@@H](O)[C@H]2O)=C1.[H]O[H]
Status: approved, chemically balanced.

Literature: PMID:3486863, PMID:3486864

Enzyme classification: EC 1.14.13.54, ketosteroid monooxygenase
Cross-references: MetaCyc RXN-7819; KEGG R08206
Comment: Published in: "A steroid ketone monooxygenase from Cylindrocarpon radicicola." Katagiri, M. and Itagaki, E. In: Müller, F. (Ed.), Chemistry and Biochemistry of Flavoenzymes, CRC Press, Florida, 1991, pp. 102–108.
Rhea entry RHEA:21628.
